# LtbR regulon

Organism: Actinosynnema mirum DSM 43827
Source: RegPrecise 3
Regulator type: Transcription factor
Regulation mode: repressor
Size: 3 genes in 2 operons
Method: comparative genomics reconstruction; positions are relative to the first gene's start codon

Regulated operons:
Operon leuC-leuD
  Sites: TGTCCCACAAGCCGATACT at -86 (score 4.4); CTTCCCATTGACTGGGAAG at -65 (score 4.4)
  leuC (Amir_6006): 3-isopropylmalate dehydratase large subunit (EC 4.2.1.33)
  leuD (Amir_6005): 3-isopropylmalate dehydratase small subunit (EC 4.2.1.33)
Operon ltbR
  Sites: CTTCCCAGTCAATGGGAAG at -32 (score 4.4); AGTATCGGCTTGTGGGACA at -11 (score 4.4)
  ltbR (Amir_6007): Leucine biosynthesis transcriptional regulator LtbR, IclR family

Biological process: Leucine biosynthesis
Regulator family: IclR
Regulator locus tag: Amir_6007
Regulog: LtbR - Frankineae/Propionibacterineae/Pseudonocardiaceae
